Caption: a Five different synthetic combinatorial libraries (1343-1347) are derived from the same resin bound N-acylated tetrapeptide 1. The N-acylated tetrapeptide 1 is synthesized on MBHA resin using standard Boc chemistry. a Borane-THF 50°C, 72 h followed by Piperidine at 50°C, 24 h. b HF/anisole 7 h. c Oxalyldiimidazole/DMF, 24 h. d CNBr/DCM, 24 h. e Thiocarbonyldiimidazole/DCM, 24 h. f HF/anisole 1.5 h. Compounds from 1346, 1802, and 1818 libraries all have the same 1346 framework and are synthesized using the same synthetic pathway. b Samples 1818-101 (left) and 1818-109 (right) were synthesized using the synthesis strategy described above. 1818-101 combines the following functionalities from 1346: R1 functionality 14 S-2-hydroxymethyl, R2 functionality 51 S-cyclohexyl, R3 78 R-cyclohexyl and R4 91 2-ethoxybenzyl, while 1818-109 combines the following functionalities from 1346: R1 functionality 14 S-2-hydroxymethyl, R2 functionality 51 S-cyclohexyl, R3 78 R-cyclohexyl, and R4 93 3,4-dichlorobenzyl
Paper: Identification of Two Novel, Potent, Low-Liability Antinociceptive Compounds from the Direct In Vivo Screening of a Large Mixture-Based Combinatorial Library. Kate J. Reilley, et al. AAPS J. 2010 Sep;12(3):318-329. PMC2895443, F1
Pathway figure: a Five different synthetic combinatorial libraries (1343-1347) are derived from the same resin bound N-acylated tetrapeptide 1
